Reaction: 4-O-phospho-L-tyrosine + H2O = L-tyrosine + phosphate
Mass and charge balanced.
Compounds:
- 4-O-phospho-L-tyrosine (MNXM734271; chebi:62338), C9H10NO6P, charge -2, SMILES [NH3+][C@@H](CC1=CC=C(OP(=O)([O-])[O-])C=C1)C(=O)[O-]
- H2O (WATER; mnx:WATER), H2O, charge 0, SMILES [H]O[H]
- L-tyrosine (MNXM76; chebi:58315), C9H11NO3, charge 0, SMILES [NH3+][C@@H](CC1=CC=C(O)C=C1)C(=O)[O-]
- phosphate (MNXM9; chebi:43474), HO4P, charge -2, SMILES [H]OP(=O)([O-])[O-]

The same reaction in each source database:
- MetaCyc: O-phospho-L-tyrosine + H2O => L-tyrosine + phosphate
- Rhea: 4-O-phospho-L-tyrosine + H2O = L-tyrosine + phosphate
- SABIO-RK: H2O + Phosphotyrosine = Phosphate + Tyrosine
- ModelSEED: H2O + Phosphotyrosine = Phosphate + L-Tyrosine

Names: phospho-L-tyrosine phosphatase (periplasmic); TYRPpp; phospho-L-tyrosine phosphatase; acid phosphatase; protein-tyrosine-phosphatase
EC numbers: 3.1.3; 3.1.3.2 (acid phosphatase); 3.1.3.48 (protein-tyrosine-phosphatase)
Source identifiers: MetaCyc RXN-14534, Rhea 30863, SABIO-RK 9571, ModelSEED rxn09336
MetaNetX MNXR146612
